Text mining of the figure suggests these Homo sapiens genes: ALAD, FLT4, UROS, UROD, CPO

Caption: Enzymes are represented by red boxes, which contain the protein name in Wolbachia and the abbreviated enzyme name: ALAS, 5-aminolevulinate synthase; ALAD, 5-aminolevulinate dehydratase; PBGB, porphobilinogen deaminase; UROS, uroporphyrinogen III synthase; UROD, uroporphyrinogen III decarboxylase; CPO, coproporphyrinogen III oxidase; PPO, protoporphyrinogen IX oxidase; FC, ferrochelatase. Inhibitors of the pathway are represented by blue boxes, for which abbreviations used are as in the text.
Paper: Iron Necessity: The Secret of Wolbachia's Success?. Alessandra Christina Gill, et al. PLoS Negl Trop Dis. 2014 Oct;8(10):e3224. PMC4199550, Figure 3
Pathway figure: Iron Necessity: The Secret of Wolbachia's Success?
